MNXR204158: reaction in the MetaNetX namespace

Reaction: 1-alkyl 2-acylglycerol 3-phosphoethanolamine + O2 + NADPH = NADP(+) + 1-(hexadec-1-enyl)-2-hexadecanoyl-sn-glycero-3-phosphoethanolamine zwitterion + 2 H2O
Not balanced or not checked.

The same reaction in each source database:
- VMH AGLPED: O2 + h + Nicotinamide adenine dinucleotide phosphate - reduced + 1-alkyl 2-acylglycerol 3-phosphoethanolamine => 2 Water + Nicotinamide adenine dinucleotide phosphate + 1-alkenyl 2-acylglycerol 3-phosphoethanolamine plasmalogen
